ZNF827: innate immunity interactions
Curated in InnateDB. Organism: Homo sapiens.

ZNF827 interacts with POLR2F (transcriptional regulation; ZNF827 dna). chromatin immunoprecipitation assay, lymphocyte, Burkitt lymphoma cell line, PMID 23994473